A KEGG ortholog group

Pathways:
Motor proteins (map04814)
Cytoskeleton in muscle cells (map04820)

Diseases:
Distal arthrogryposis (H00811)

Functional classification:
KEGG Orthology (KO) > Brite Hierarchies > Protein families: signaling and cellular processes > Cytoskeleton proteins
Cytoskeleton proteins > Eukaryotic cytoskeleton proteins > Actin filaments / Microfilaments > Actin-binding proteins > Troponins

Name of this ortholog: troponin T, fast skeletal muscle
KEGG ortholog K12046
Symbol: TNNT3

Genes in model organisms:
Homo sapiens (human): TNNT3
Mus musculus (house mouse): Tnnt3
Drosophila melanogaster (fruit fly): up
Caenorhabditis elegans (nematode): tnt-3, tnt-2, mup-2
Rattus norvegicus (rat): Tnnt3
Danio rerio (zebrafish): tnnt3b, tnnt3a

Cross-references:
GO: 0030172 0031013

References:
Gallon CE et al. Differences in myofilament calcium sensitivity in rat psoas fibers reconstituted with troponin T isoforms containing the alpha- and beta-exons. Arch Biochem Biophys 456:127-34 (2006) doi:10.1016/j.abb.2006.06.008
Zhao N et al. A novel mutation in TNNT3 associated with Sheldon-Hall syndrome in a Chinese family with vertical talus. Eur J Med Genet 54:351-3 (2011) doi:10.1016/j.ejmg.2011.03.002
